Reaction: CTP + Thymidine <-> dTMP + CDP (SABIO-RK)

Drosophila melanogaster: deoxynucleoside kinase (EC 2.7.1.145), dnk (Q9XZT6). Source: Functional expression of a multisubstrate deoxyribonucleoside kinase from Drosophila melanogaster and its C-terminal deletion mutants (PMID 10692477).
  - CTP + Thymidine => CDP + dTMP; Vmax 0.0004683 mol s^-1 g^-1, concentration(Thymidine) 1e-05 M
Epstein-Barr virus: thymidine kinase (EC 2.7.1.21).
  - CTP + Thymidine => CDP + dTMP; rate law Michaelis-Menten; recombinant; pH 7.5, 37 °C; kcat 0.01867 ± 0.00717 s^-1, kcat/Km(CTP) 379.6 M^-1 s^-1, concentration(CTP) 1e-06 to 0.0005 M, concentration(Thymidine) 2.35e-06 M, Km(CTP) 4.92e-05 ± 1.34e-06 M
Homo sapiens: thymidine kinase (EC 2.7.1.21), TK2 (O00142). Source: Diverging Substrate Specificity of Pure Human Thymidine Kinases 1 and 2 Against Antiviral Dideoxynucleosides (PMID 2026611).
  - Thymidine + CTP => CDP + dTMP; tissue spleen; rate law Michaelis-Menten; pH 8, 22 °C; Km(CTP) 6e-06 M, concentration(Thymidine) 1e-05 M